A compound

Properties:
  Formula: C13H10O
  Exact mass: 182.0732
  Mol weight: 182.22

This compound is Xanthan.
KEGG compound C01464
Also called: Xanthene

Cross-references:
  CAS: 92-83-1
  PubChem: 4641
  ChEBI: 10057
  NIKKAJI: J24.853C
